Pathway figure: Free Fatty Acid Receptor 4 (FFA4) Can Engage Multiple Signalling Pathways to Regulate Distinct Physiological Outcomes
Paper: FFA4/GPR120: Pharmacology and Therapeutic Opportunities. Graeme Milligan, et al. Trends Pharmacol Sci. 2017 Sep;38(9):809-821. PMC5582618, Figure 1
Candidate Homo sapiens genes, from OCR of the figure and alias matching: GNG13, GNG12, GNGT2, GNG11, GNG7, GNG4, GNG8, GNG2, GNG5, GNG10, GNGT1, GNG3

Caption: Free Fatty Acid Receptor 4 (FFA4) Can Engage Multiple Signalling Pathways to Regulate Distinct Physiological Outcomes. Agonist-induced interactions with members of the Gq/G11 G protein family, resulting in elevated intracellular [Ca2+], are observed following expression of FFA4 in heterologous cell systems. This pathway is also central to many effects of FFA4 in a physiological context . However, release of the satiety hormone ghrelin is sensitive to treatment with pertussis toxin , defining a role for Gi-family G proteins in this endpoint. Many efforts to identify synthetic agonists at FFA4 have used receptor-β-arrestin interaction assays, and key physiological roles for such β-arrestin-mediated interactions include regulation of production of anti-inflammatory mediators from macrophages . Although often interlinked, effects defined by agonist-induced phosphorylation of FFA4 can be resolved from effects generated following FFA4 with arrestin . Further work, potentially involving the use of novel transgenic mouse lines expressing phosphorylation-resistant (see in the main text) variants of FFA4 are likely to help unravel distinct roles of these regulatory interactions.
